Relations of Homo sapiens CFAP251 in Comparative Toxicogenomics Database, through Pathway Commons

CFAP251 is affected by 5-aza-2'-deoxycytidine [PMID 21856257]; N(alpha)-methyl-L-tryptophan [PMID 31054353]; acrylamide [PMID 32763439, 35032568]; aflatoxin B1 [PMID 22100608]; aristolochic acid A [PMID 33212167]; benzo[a]pyrene [PMID 22316170, 27901495, 32234424]; butan-1-ol [PMID 29432896]; butanal [PMID 26079696]; cadmium atom [PMID 35301059]; cisplatin [PMID 27392435]; daidzein [PMID 27424125]; daidzein 7-O-beta-D-glucoside [PMID 27424125]; dioxygen [PMID 26516004]; entinostat [PMID 27188386]; ethanol [PMID 29432896]; genistein [PMID 27424125]; genistein 7-O-beta-D-glucoside [PMID 27424125]; glycitein [PMID 27424125]; glycitin [PMID 27424125]; isobutanol [PMID 29432896]; nickel sulfate [PMID 22714537]; paracetamol [PMID 26690555]; potassium chromate [PMID 22714537]; propanal [PMID 26079696]; quercetin [PMID 21632981].
CFAP251 is affected by silicon dioxide [PMID 25895662]; sulforaphane [PMID 31838189]; sunitinib [PMID 31533062]; tris(2-butoxyethyl) phosphate [PMID 29024780].